Reaction: Monosialylgalactosylgloboside + CMP = CMP-N-acetyl-beta-neuraminate + Galactosylgloboside (homo sapiens)
Not balanced or not checked.
Compounds:
- Monosialylgalactosylgloboside (MNXM1092279; biggM:M02491)
- CMP (MNXM1103302; chebi:60377), C9H12N3O8P, charge -2, SMILES NC1=NC(=O)N([C@@H]2O[C@H](COP(=O)([O-])[O-])[C@@H](O)[C@H]2O)C=C1
- CMP-N-acetyl-beta-neuraminate (MNXM1103953; chebi:57812), C20H29N4O16P, charge -2, SMILES CC(=O)N[C@H]1[C@H]([C@H](O)[C@H](O)CO)O[C@](OP(=O)([O-])OC[C@H]2O[C@@H](N3C=CC(N)=NC3=O)[C@H](O)[C@@H]2O)(C(=O)[O-])C[C@@H]1O
- Galactosylgloboside (homo sapiens) (MNXM1104503; biggM:galgbside_hs), C51H89N2O28*, charge 0, SMILES [*]C(=O)N[C@@H](CO[C@@H]1O[C@H](CO)[C@@H](O[C@@H]2O[C@H](CO)[C@H](O[C@H]3O[C@H](CO)[C@H](O)[C@H](O[C@@H]4O[C@H](CO)[C@H](O)[C@H](O[C@@H]5O[C@H](CO)[C@H](O)[C@H](O)[C@H]5O)[C@H]4NC(C)=O)[C@H]3O)[C@H](O)[C@H]2O)[C@H](O)[C@H]1O)[C@H](O)/C=C/CCCCCCCCCCCCC

The same reaction in each source database:
- BiGG: CMP C9H12N3O8P + Monosialylgalactosylgloboside = CMP-N-acetylneuraminate + Galactosylgloboside (homo sapiens)

Names: Beta-Galactoside Alpha-2, 3-Sialyltransferase

Source identifiers: BiGG HMR_0812
MetaNetX MNXR158377
